Estradiol 17 beta-hemisuccinate
KEGG drug D07919
Also called: 17beta-Estradiol hemisuccinate; Eutocol (TN)

Properties
Formula: C22H28O5
Exact mass: 372.1937
Mol weight: 372.45

Efficacy
Menstruation disorder agent, Estrogen receptor agonist

Targets
NR3A (ESR)

Pathways of the targets
Estrogen signaling pathway (hsa04915)

Metabolism
Enzyme: CYP3A4

Class
Hormonal agent
DG01986  Estrogen
DG01584  Estrogen receptor agonist
Metabolizing enzyme substrate
DG01633  CYP3A/CYP3A4 substrate
DG02913  CYP3A4 substrate

Classification
Anatomical Therapeutic Chemical (ATC) classification > G GENITO URINARY SYSTEM AND SEX HORMONES > G03 SEX HORMONES AND MODULATORS OF THE GENITAL SYSTEM > G03C ESTROGENS > G03CA Natural and semisynthetic estrogens, plain > G03CA03 Estradiol
Drug groups > Hormonal agent > DG01986  Estrogen > DG00462  Estradiol
Drug groups > Hormonal agent > DG01584  Estrogen receptor agonist > DG00462  Estradiol
Drug groups > Metabolizing enzyme substrate > DG01633  CYP3A/CYP3A4 substrate > DG02913  CYP3A4 substrate > DG00462  Estradiol
Target-based classification of drugs > Nuclear receptors > Estrogen like receptors > Estrogen receptor > NR3A (ESR)
Drug metabolizing enzymes and transporters [br08309.html] > Drug metabolizing enzymes

Comment
Estrogen
ATC code: G03CA03
Chemical structure group: DG00462
Product (DG00462): D00105<JP/US> D01413<JP/US> D04061<US> D04063<US> D07918<US>

Cross-references
CAS: 7698-93-3
PubChem: 96024615
PDB-CCD: HE7[PDBj]
LigandBox: D07919
